Organism: Solanum tuberosum (Potato)

Sub-pathway: isocitrate from oxaloacetate
Step 1 of 2: Citrate synthase, mitochondrial, UniProt Q43175, EC 2.3.3.16
  oxaloacetate + acetyl-CoA + H2O = citrate + CoA + H(+) [RHEA:16845]
  Location: Mitochondrion matrix

Pathway: tricarboxylic acid cycle (carbohydrate metabolism) in Solanum tuberosum (Potato).
